Pathway figure: Cell cycle and signalling pathway cascades in the Chinese ESCC subtypes
Paper: Molecular analysis of Chinese oesophageal squamous cell carcinoma identifies novel subtypes associated with distinct clinical outcomes. Meng Liu, et al. EBioMedicine. 2020 Jul;57:102831. PMC7317223, F4
Possible Homo sapiens genes, matched automatically to the figure's text: CDH1, TGFBR1, TGFBR2, APC, AXIN1, SMAD4, MYC, TCF7, AURKA, NCAPG, CCNB1, PLK1, KIF20A, CDK4, TPX2, MKI67, CDC25C, PRC1, CCND1, SKP2, CDK2, CCNA2

Caption: Overview of cell cycle and signalling pathway cascades in the Chinese ESCC subtypes. Cell cycle-related genes and the TGFβ and WNT signalling pathways were altered based on the transcriptomic analysis. The mRNA abundance of tumours in the three Chinese ESCC subtypes is indicated. Red indicates upregulated genes, and blue indicates downregulated genes.
